MNXR165240: reaction in the MetaNetX namespace

Reaction: ditrans,octacis-undecaprenyldiphospho-N-acetyl-(N-acetylglucosaminyl)muramate = acetate + ditrans,octacis-undecaprenyldiphospho-(N-acetylglucosaminyl)muramic delta-lactam
Mass and charge balanced.
Compounds:
- ditrans,octacis-undecaprenyldiphospho-N-acetyl-(N-acetylglucosaminyl)muramate (MNXM149032; metacycM:CPD-15797), C74H119N2O19P2, charge -3, SMILES CC(=O)N[C@H]1[C@H](O[C@H]2[C@H](O[C@H](C)C(=O)[O-])[C@@H](NC(C)=O)[C@@H](OP(=O)([O-])OP(=O)([O-])OC/C=C(/C)CC/C=C(/C)CC/C=C(/C)CC/C=C(/C)CC/C=C(/C)CC/C=C(/C)CC/C=C(/C)CC/C=C(/C)CC/C=C(\C)CC/C=C(\C)CCC=C(C)C)O[C@@H]2CO)O[C@H](CO)[C@@H](O)[C@@H]1O
- acetate (MNXM26; chebi:30089), C2H3O2, charge -1, SMILES CC(=O)[O-]
- ditrans,octacis-undecaprenyldiphospho-(N-acetylglucosaminyl)muramic delta-lactam (MNXM819604; metacycM:CPD-22698), C72H116N2O17P2, charge -2, SMILES CC(=O)N[C@H]1[C@H](O[C@H]2C3OC(C)C(=O)NC3[C@@H](OP(=O)([O-])OP(=O)([O-])OC/C=C(/C)CC/C=C(/C)CC/C=C(/C)CC/C=C(/C)CC/C=C(/C)CC/C=C(/C)CC/C=C(/C)CC/C=C(/C)CC/C=C(\C)CC/C=C(\C)CCC=C(C)C)O[C@@H]2CO)O[C@H](CO)[C@@H](O)[C@@H]1O
EC numbers: 4.3.3.M2

The same reaction in each source database:
- MetaCyc RXN-21073: ditrans,octacis-undecaprenyldiphospho-N-acetyl-(N-acetylglucosaminyl)muramate => ditrans,octacis-undecaprenyldiphospho-(N-acetylglucosaminyl)muramic delta-lactam + acetate
